SynGO synapse annotation of WNT5A
GO-CAM causal activity model. Organism: Homo sapiens.
Rationale: Fig.8: "Wnt5a acts through a non-canonical pathway and decreases the number of presynaptic input" - "We exposed cultures to recombinant Wnt5a at 8 DIV for 36 hours. We found that Wnt5a decreases 'active' β-catenin immunofluorescence intensity, indicating that Wnt5a does not activate the canonical pathway and may act as an antagonist to canonical signaling (Figure 8A-D)." - "To determine if Wnt5a affects hippocampal synapse formation, we exposed cultures to Wnt5a at 8 DIV for 36 hours and observed the effect on the number of VGLUT1 puncta. In contrast to canonical Wnts, exposure to Wnt5a led to a significant decrease in the number of presynaptic terminals (Figure 8E, F), implying that the activation of a noncanonical pathway negatively regulates synapse formation.". Experimental description: - "Hippocampi were dissected from P0 Long Evans rats, dissociated, and plated..." - Species of Wnt5a is human and mouse (identical aa sequences; traced back via supplier R&D systems)
Gene products: WNT5A

Annotated activities:
1. activity of WNT5A [cell-based assay, confocal microscopy, over expression analysis: PMID 18986540]
   part of: regulation of synapse organization (occurs in glutamatergic synapse (part of hippocampal formation)) [PMID 18986540]